Moving beyond translation: Glucose-TOR signaling in the transcriptional control of cell cycle
Moving beyond translation: Glucose-TOR signaling in the transcriptional control of cell cycle. Yan Xiong, et al. Cell Cycle. 2013 Jul 1;12(13):1989-1990. PMC3737295

Figure 1. Model of glucose-TOR signaling in transcriptional regulation of cell cycle. Leaf photosynthesis-derived glucose is indispensable for activating TOR kinase via glycolysis and mitochondrial bioenergetic relay to control a host of effectors and transcription factors for the concerted activation of the proliferation of progenitor and stem cells in meristems. ETC, electron transport chain; RGF, root growth factors; UPB1, UPBEAT1 transcription factor; GSH, the glutathione synthesis pathway; TFs, transcription factors.
